Text mining of the figure suggests these Homo sapiens genes: CD36, TG, SHH, IHH, PNPLA3, DHH, FUT1

Caption: Simplified schematic model showing the hypothetical molecular mechanism by which the PNPLA3 I148M variant participates in the development and progression of nonalcoholic fatty liver fibrosis. The hedgehog signaling pathway links PNPLA3 with the activation of hepatic stellate cells, which is considered as the central part of fibrogenesis. PNPLA3 protein exhibits activities of lysophosphatidic acid acyltransferase and acylglycerol hydrolase to maintain the TG balance in the liver. The “gain function” of the PNPLA3 I148M variant causes Triglyceride (TG) accumulation in the liver, which accelerates the progression of nonalcoholic fatty liver disease. HSC: Hepatic stellate cell.
Paper: PNPLA3 I148M variant in nonalcoholic fatty liver disease: Demographic and ethnic characteristics and the role of the variant in nonalcoholic fatty liver fibrosis. Li-Zhen Chen, et al. World J Gastroenterol. 2015 Jan 21;21(3):794-802. PMC4299331, Figure 1
Pathway figure: Simplified schematic model showing the hypothetical molecular mechanism by which the PNPLA3 I148M variant participates in the development and progression of nonalcoholic fatty liver fibrosis
